Class: enzyme

Ligands:
- oleanolic acid (inhibitor, inhibition; pIC50 5.6; human; PMID 18343122)

Target: DNA polymerase beta
Family: DNA polymerases
Genes: human POLB; mouse Polb; rat Polb